HGF: pathway-derived functional interactions
Reactome functional interaction network. Organism: Homo sapiens.

- HGF acts on [activation, catalysis] HRAS.
- HGF acts on [activation, same complex, shared input] ARF6, CRK, PIK3CA, PIK3R1, RAPGEF1.
- HGF acts on [activation] BCAR1, CDC42, MAPK8, PLCG1.
- HGF acts on [catalysis, inhibition, same complex, shared input] MET.
- HGF acts on [catalysis, shared input] RPS27A, UBA52, UBB, UBC.
- HGF acts on [catalysis] KRAS, NRAS, RAC1, RAP1A, RAP1B.
- HGF acts on and is acted on by [activation, catalysis] PTPN2.
- HGF acts on and is acted on by [activation] MAPK1, MAPK3.
- HGF inhibits (-) [inhibition, same complex, shared input] GRB2, RANBP9, SOS1.
- HGF is acted on by [activation, catalysis] PTPN1, PTPRJ.
- HGF is acted on by [activation, inhibition, same complex, shared input] SRC.
- HGF is acted on by [activation, same complex, shared input] CBL, GAB1, HGS, ITGB1, SH3GL2, SH3KBP1.
- HGF is acted on by [activation] IL1RAP, IL1RL1, IL33, IRAK1, IRAK4, ITGA2, ITGA3, KPNB1, MYD88, RAB4A, TRAF6.
- HGF is acted on by [catalysis] HGFAC, HPN.
- HGF is functionally linked, without direction, to [same complex, same reaction, shared input] PTPN11, RANBP10.
- HGF is functionally linked, without direction, to [same complex, shared input] CRKL, EPS15, GAB2, GGA3, IL7, INPP5D, INPPL1, NCK1, NCK2, PAK4, PTK2, SDC1, SHC1, STAM, STAM2, STAT3, TNS3, TNS4, WASL.
- HGF is inhibited by (-) [inhibition, same complex, same reaction, shared input] MUC20.
- HGF is inhibited by (-) [inhibition, shared input] CTNNB1.
- HGF is inhibited by (-) [inhibition] CDH1, CTNNA1, CTNND1, SPINT1, SPINT2.